Intestinal FXR inhibition leading to steatohepatitis via gut‑liver axis dysregulation
Adverse outcome pathway 642, AOP-Wiki. Short name: Intestinal FXR inhibition to steatohepatitis

Abstract:
Steatohepatitis is the inflammatory form of steatotic liver disease and a major driver of progressive liver damage, fibrosis and hepatocellular carcinoma. The gut‑liver axis, and particularly bile acid–farnesoid X receptor (FXR) signalling, plays a central role in the development of steatohepatitis, but an AOP formalising the causal sequence from intestinal FXR inhibition to steatohepatitis has not been available.
This AOP describes how inhibition of intestinal FXR (MIE) can culminate in steatohepatitis (AO) through a linear sequence of well‑defined key events that integrate endocrine, metabolic, and barrier‑immune mechanisms. Inhibition of ileal FXR reduces FGF15/FGF19 secretion (KE1), derepressing hepatic CYP7A1 (KE2) and thereby increasing bile acid synthesis and intrahepatic bile acid burden (KE3). Under these conditions, bile salt export pump (BSEP/ABCB11) expression and function are reduced (KE4), contributing together with excess synthesis to quantitative and qualitative alterations of bile acid composition in bile and along the intestine (KE5). The resulting enrichment of hydrophobic and microbially derived bile acids, combined with loss of FXR‑mediated epithelial defence, impairs intestinal barrier integrity (KE6) and increases portal exposure to gut‑derived pathogen‑associated molecular patterns (PAMPs) such as lipopolysaccharide (KE7). On the hepatic side, bile acid overload and lipid accumulation promote oxidative stress (KE8), while PAMP‑ and damage‑associated signalling activate Kupffer cells and other immune cells, driving hepatic inflammation (KE9) that, together with steatosis, manifests histologically as steatohepatitis (AO).
The biological plausibility of this AOP is high, as each KER follows established physiology of the FXR–FGF15/FGF19 axis, enterohepatic bile acid circulation, gut barrier biology, and inflammatory signalling in the liver. Essentiality of the central KEs is supported by intestinal and hepatic FXR knockout models, genetic and pharmacologic manipulation of FGF15/FGF19 and CYP7A1, experimental modulation of bile acid composition and intestinal permeability, and interventions that alter portal PAMP load, oxidative stress, and hepatic inflammation in rodent NASH and cholestasis models. Clinical and translational data showing dysregulation of FXR–FGF19 signalling, bile acid profiles, and gut–liver barrier function in patients with steatotic liver disease and steatohepatitis further support human relevance. This AOP is therefore suited to underpin assay development and integrated approaches to testing and assessment (IATA) for chemicals or drugs that perturb intestinal FXR and bile acid signalling, to help prioritise potential steatogenic or steatohepatitic liabilities and to provide a mechanistic context for regulatory interpretation of gut–liver axis–mediated liver injury.

Events in order:
1. Molecular initiating event: Inhibition, Intestinal FXR [molecular level]
2. Key event: Ileal FGF15/FGF19 secretion, decreased [cellular level]
3. Key event: Hepatic CYP7A1, increased [cellular level]
4. Key event: Intrahepatic bile acid burden, increased [cellular level]
5. Key event: Hepatic BSEP (ABCB11), decreased [cellular level]
6. Key event: Bile acid composition in bile and intestine, altered [cellular level]
7. Key event: Intestinal barrier, disruption [organ level]
8. Key event: Gut derived PAMPs, increased [cellular level]
9. Key event: Increase, Oxidative Stress [molecular level]
10. Key event: Inflammation, Liver [organ level]
11. Adverse outcome: Increase, Steatohepatitis [organ level]

Causal links:
- Inhibition, Intestinal FXR leads to Ileal FGF15/FGF19 secretion, decreased (adjacent, evidence high, quantitative understanding moderate)
- Ileal FGF15/FGF19 secretion, decreased leads to Hepatic CYP7A1, increased (adjacent, evidence high, quantitative understanding moderate)
- Hepatic CYP7A1, increased leads to Intrahepatic bile acid burden, increased (adjacent, evidence high, quantitative understanding moderate)
- Intrahepatic bile acid burden, increased leads to Hepatic BSEP (ABCB11), decreased (adjacent, evidence moderate, quantitative understanding low)
- Hepatic BSEP (ABCB11), decreased leads to Bile acid composition in bile and intestine, altered (adjacent, evidence moderate, quantitative understanding low)
- Bile acid composition in bile and intestine, altered leads to Intestinal barrier, disruption (adjacent, evidence moderate, quantitative understanding low)
- Intestinal barrier, disruption leads to Gut derived PAMPs, increased (adjacent, evidence high, quantitative understanding low)
- Gut derived PAMPs, increased leads to Increase, Oxidative Stress (adjacent, evidence moderate, quantitative understanding low)
- Increase, Oxidative Stress leads to Inflammation, Liver (adjacent, evidence moderate, quantitative understanding low)
- Inflammation, Liver leads to Increase, Steatohepatitis (adjacent, evidence high, quantitative understanding moderate)
- Inflammation, Liver leads to Intestinal barrier, disruption (non-adjacent, evidence moderate, quantitative understanding low)

Background:
Steatohepatitis develops in the setting of steatotic liver disease when lipid overload is accompanied by hepatocellular injury and inflammation. Over the past decade, research has highlighted that this transition is strongly influenced by the gut–liver axis rather than by hepatic mechanisms alone. Intestinal FXR, highly expressed in the ileum, is a central regulator of bile acid composition, FGF15/FGF19 secretion and intestinal barrier function, all of which shape hepatic exposure to bile acids and microbial products. Dysregulation of this signalling axis has been repeatedly associated with steatosis, steatohepatitis and fibrosis in experimental models and in humans. This AOP focuses specifically on perturbations of intestinal FXR within the gut–liver axis as a biologically plausible and translationally relevant driver of steatohepatitis, with the aim of providing a structured mechanistic framework that can support assay development, IATA design and regulatory interpretation, without attempting to cover all possible causes or pathways leading to this liver outcome.

Development strategy:
The development of this AOP was guided by a targeted, mechanism‑oriented literature strategy focused on three elements: (1) organ‑specific roles of FXR, with emphasis on intestinal FXR; (2) the FXR–FGF15/FGF19–CYP7A1 feedback loop and bile acid homeostasis; and (3) gut–liver axis processes linking bile acids, intestinal barrier function, microbial products and steatohepatitis. Initial scoping relied on expert knowledge and key reviews to propose the MIE, candidate KEs and a provisional linear sequence from intestinal FXR inhibition to steatohepatitis.
Subsequent searches in major biomedical databases used combinations of terms such as “intestinal FXR”, “FGF15/FGF19”, “CYP7A1”, “bile acid pool/composition”, “BSEP/ABCB11”, “intestinal permeability”, “endotoxin/LPS”, “gut–liver axis” and “NASH/steatohepatitis”, together with “knockout”, “overexpression”, “agonist” or “inhibitor” to prioritise mechanistic and intervention studies. Titles/abstracts were first screened to retain experimental animal, in vitro and translational clinical studies with mechanistic endpoints, followed by full‑text review to identify direct gain‑ and loss‑of‑function evidence for each KE and KER, as well as consistent correlative data across models and species. The final AOP scope was intentionally limited to KEs and KERs with at least moderate support for biological plausibility, empirical linkage and essentiality in the context of intestinal FXR perturbation and steatohepatitis, in order to maximise clarity and reusability for regulatory applications.

Regulatory relevance (Increase, Steatohepatitis):
Steatohepatitis represents a clinically recognized and pathologically defined stage of metabolic dysfunction–associated steatotic liver disease (MASLD), characterized by hepatic steatosis accompanied by hepatocellular injury and inflammation. It is a critical transition point between reversible metabolic steatosis and progressive, potentially irreversible liver pathology, including fibrosis, cirrhosis, and hepatocellular carcinoma. As such, an increase in steatohepatitis severity constitutes a biologically meaningful and adverse health outcome.
Human Health Relevance
Steatohepatitis (formerly NASH; now MASH under MASLD nomenclature) is associated with:
-
Increased risk of liver fibrosis progression
-
Elevated liver-related morbidity and mortality
-
Increased risk of hepatocellular carcinoma
-
Higher overall cardiometabolic mortality
Histologically confirmed steatohepatitis is a strong predictor of disease progression compared to simple steatosis. Therefore, regulatory concern is substantially higher once inflammatory and hepatocellular injury components are present.
Scientific Basis for Domain of Applicability
Taxonomic Applicability
The adverse outcome is highly relevant to mammals, particularly humans, due to conserved hepatic architecture, lipid metabolism, inflammatory signaling, and fibrogenic pathways. Rodent models (e.g., high-fat diet, Western diet, glucocorticoid exposure models) reliably reproduce key histopathological features of steatohepatitis, including:
-
Steatosis with hepatocyte ballooning
-
Lobular inflammation
-
Early perisinusoidal fibrosis
This cross-species concordance supports high biological plausibility within Mammalia.
Life Stage Applicability
The adverse outcome is most relevant in adolescent and adult life stages, where metabolic systems are fully developed and chronic exposure conditions can lead to progressive disease. While pediatric MASLD exists, the majority of mechanistic and regulatory evidence derives from adult populations and adult rodent models.
Sex Applicability
Steatohepatitis occurs in both males and females. Sex differences in susceptibility and progression rate have been reported, likely reflecting hormonal influences on lipid metabolism and inflammation. However, the pathological entity and its progression mechanisms are conserved across sexes.
Weight of Evidence for Adversity
The weight of evidence supporting steatohepatitis as an adverse outcome is strong based on:
-
Clinical Evidence
-
Histologically confirmed steatohepatitis predicts fibrosis progression and mortality.
-
Longitudinal human studies demonstrate increased liver-related outcomes compared to simple steatosis.
-
Pathophysiological Evidence
-
Hepatocyte ballooning reflects cellular injury and cytoskeletal disruption.
-
Inflammatory infiltration drives sustained tissue damage and fibrogenesis.
-
Cytokine and TGF-β signaling link inflammation directly to fibrosis progression.
-
Consistency Across Models
-
Reproducible induction in multiple rodent models.
-
Mechanistic concordance between experimental systems and human disease.
-
Irreversibility Consideration
-
While early steatohepatitis may be partially reversible, sustained inflammation significantly increases the probability of irreversible fibrosis.
Regulatory Relevance
An increase in steatohepatitis severity represents:
-
A clear adverse effect at the organ level
-
A progression beyond adaptive metabolic perturbation
-
A disease-defining pathological state recognized in clinical practice
From a regulatory perspective, this adverse outcome is relevant for:
-
Hazard identification
-
Chronic toxicity assessment
-
Endocrine and metabolic disruptor evaluation
-
Integration into adverse outcome pathways supporting chemical prioritization
Because steatohepatitis is a well-defined diagnostic and pathological entity with established clinical consequences, it provides a robust anchor for AOP-based risk assessment frameworks.

Overall assessment:
This AOP is primarily applicable to mammals with a conserved FXR–FGF15/FGF19–CYP7A1 axis and enterohepatic bile acid circulation, notably rodents and humans. It is most strongly supported for adult life stages; while both sexes are represented in the underlying studies, sex‑specific differences in FXR and bile acid metabolism are not explicitly resolved and are therefore considered within the general adult domain of applicability.
The overall weight of evidence is moderate‑to‑high. Biological plausibility of the key event sequence from intestinal FXR inhibition through altered bile acid synthesis and composition, intestinal barrier dysfunction, increased portal PAMP exposure, hepatic oxidative stress and inflammation to steatohepatitis is strong and aligned with current understanding of gut–liver axis biology. Empirical support for several central KERs (FXR–FGF15/FGF19–CYP7A1–bile acid burden, bile acid–barrier interactions, barrier/PAMP–driven hepatic inflammation) includes both genetic and pharmacologic gain‑ and loss‑of‑function data, as well as dose‑ and time‑dependent concordance in multiple rodent models.
On this basis, the AOP is suitable as a qualitative mechanistic framework for regulatory uses such as early hazard flagging and prioritisation of intestinal FXR‑modulating substances, design and interpretation of gut–liver axis testing strategies, and weight‑of‑evidence support in risk assessment where steatohepatitis is a concern. Quantitative relationships and explicit modulating factors (diet, microbiota, genetics, sex) are not yet fully defined, so use in strictly quantitative prediction should be considered with caution.

Domain of applicability:
This AOP is intended to apply to species, life stages and biological contexts in which the intestinal FXR–FGF15/FGF19–CYP7A1 axis and enterohepatic bile acid circulation are conserved and functionally important.
Taxa
-
The primary taxonomic domain is mammals, especially rodents (mouse, rat) and humans, where FXR, FGF15/FGF19, FGFR4/β‑Klotho, CYP7A1, BSEP and gut–liver barrier–immune mechanisms are well described.
-
Applicability to non‑mammalian vertebrates (e.g. fish, birds) is uncertain, because of species differences in bile acid chemistry, FXR ligands, and the presence and function of FGF15/19 and enterohepatic circulation. At present, the AOP should not be extrapolated beyond mammals without additional species‑specific data.
Life stage
-
Evidence underpinning the AOP comes predominantly from adult animals and adult human patients with steatotic liver disease or cholestatic conditions.
-
Data in juvenile or aged individuals are more limited, and developmental changes in bile acid metabolism and intestinal barrier function may alter sensitivity and kinetics. Consequently, the AOP is most robustly supported for adolescent to adult life stages.
Sex
-
Both males and females are represented in the experimental and clinical literature that informs this AOP, and the core FXR–FGF15/FGF19–CYP7A1 axis and gut–liver barrier mechanisms are conserved between sexes.
-
Known sex differences in bile acid pool size, composition and FXR activity may influence quantitative responses and susceptibility, but do not invalidate the qualitative sequence of key events. Thus, the AOP is considered applicable to both sexes, while recognising that sex may act as a modulating factor.
Other biological context
-
The AOP is most relevant under conditions where enterohepatic bile acid cycling is intact and the intestinal barrier and microbiota are present (i.e. conventional, non‑germ‑free animals and humans).
-
Dietary factors (e.g. high‑fat/high‑sugar diets), metabolic status (obesity, insulin resistance) and concomitant gut microbiota changes can modulate the sensitivity and magnitude of the key events, but the qualitative event sequence is expected to hold across a range of such backgrounds.

Essentiality of the key events:
- MIE – Intestinal FXR, inhibition
- Essentiality: Moderate (mainly indirect, pathway‑level evidence)
Intestine‑specific or whole‑body FXR‑deficient mice show reduced ileal FGF15/FGF19 expression, increased hepatic CYP7A1 and bile acid synthesis, expansion of the bile acid pool, and aggravated steatosis, inflammation and fibrosis under dietary or toxic challenges compared with wild‑type controls, indicating that loss of intestinal FXR signalling worsens multiple downstream KEs and the AO. Conversely, pharmacological activation of intestinal FXR with gut‑restricted or gut‑biased agonists increases ileal FGF15/FGF19, suppresses CYP7A1, normalises bile acid synthesis and attenuates hepatic steatosis and inflammation in NASH models. Because most interventions modulate both intestinal and hepatic FXR and other pathways simultaneously, the essentiality of intestinal FXR inhibition per se is supported primarily by pathway‑level, but consistent, evidence and is therefore graded as Moderate.
KE1 – Ileal FGF15/FGF19 secretion, decreased
Essentiality: High (direct evidence)
Mice lacking intestinal FXR or Fgf15 exhibit markedly reduced ileal FGF15 expression, increased hepatic CYP7A1 and C4, elevated bile acid synthesis, enlarged bile acid pool and worsened steatosis and liver injury under dietary challenge compared with wild‑type animals, demonstrating that loss of KE1 enhances multiple downstream KEs. Conversely, restoring or enhancing FGF15/FGF19 signalling by FGF19 analogs, adenoviral FGF19 expression or FXR agonists suppresses CYP7A1, reduces bile acid synthesis and intrahepatic bile acid burden, and improves steatosis, inflammation and fibrosis endpoints in rodent models. These gain‑ and loss‑of‑function data directly show that blocking or increasing KE1 has the expected impact on downstream KEs and the AO, supporting a High essentiality rating.
- KE2 – Hepatic CYP7A1 expression/activity, increased
- Essentiality: High (direct evidence)
Transgenic overexpression of Cyp7a1 increases conversion of cholesterol to bile acids, expands the bile acid pool and alters bile acid composition, which is accompanied by changes in liver injury and metabolic phenotypes, whereas Cyp7a1 knockout mice display a reduced bile acid pool and decreased bile acid synthesis. In FXR/FGF15/FGF19‑manipulated models, suppression of CYP7A1 consistently lowers bile acid synthesis and intrahepatic bile acid burden and mitigates downstream injury, while failure to suppress CYP7A1 maintains or worsens these outcomes. Together, these specifically designed gain‑ and loss‑of‑function studies show that modulating KE2 directly controls downstream KEs related to bile acid burden and contributes to the AO, justifying a High essentiality rating.
- KE3 – Intrahepatic bile acid burden, increased
- Essentiality: High (direct evidence)
Experimental elevation of intrahepatic bile acid levels by bile acid loading, increased synthesis or impaired export produces cholestatic liver injury with hepatocellular damage, inflammation and fibrosis in animal models, demonstrating that increased KE3 can by itself drive downstream KEs. Conversely, reducing intrahepatic bile acid burden with bile acid sequestrants, FXR or FGF19 agonists, or inhibitors of bile acid synthesis decreases hepatic bile acid content and consistently attenuates oxidative stress, inflammation, fibrosis and steatohepatitis severity. These interventions directly link quantitative changes in KE3 to corresponding changes in multiple downstream KEs and the AO, supporting High essentiality.
- KE4 – Hepatic BSEP (ABCB11) expression/function, decreased
- Essentiality: Moderate (direct for cholestasis, indirect in this AOP)
Genetic BSEP deficiency (PFIC2), Bsep knockout models and pharmacologic BSEP inhibition cause impaired canalicular bile acid export, marked intrahepatic bile acid accumulation and cholestatic liver injury with inflammation and fibrosis, indicating that loss of KE4 can be sufficient to exacerbate downstream KEs related to bile acid burden and liver damage. Restoration or upregulation of BSEP expression and function, for example by FXR agonists or geniposide, improves bile flow, lowers hepatic bile acid levels and ameliorates markers of liver injury and fibrosis. However, in the specific context where bile acid overproduction and other perturbations co‑occur, BSEP is one of several contributors to KE3 and KE5 rather than a uniquely isolated node, so its essentiality in this linear AOP is best characterised as Moderate, supported by strong cholestasis data but more indirect evidence for the full gut–liver steatohepatitis sequence.
- KE5 – Bile acid composition in bile and intestine, altered
- Essentiality: Moderate (indirect but consistent evidence)
Experimental manipulation of bile acid composition—through genetic or pharmacologic modification of bile acid synthesis enzymes, intestinal transporters or microbial bile salt hydrolases—shifts the balance between primary and secondary, conjugated and unconjugated, and hydrophilic and hydrophobic bile acids, and these shifts are associated with parallel changes in intestinal barrier integrity, gut microbiota, hepatic inflammation and fibrosis. Interventions that maintain a more conjugated, less hydrophobic bile acid pool protect barrier function and reduce liver injury, whereas enrichment of toxic secondary or hydrophobic bile acids aggravates barrier dysfunction and hepatic inflammation. Because these studies typically modulate bile acid amount, composition and receptor signalling together, the essentiality of KE5 is well supported but largely indirect, and thus graded as Moderate.
- KE6 – Intestinal barrier integrity, decreased
- Essentiality: High (direct evidence)
In models of fatty liver disease and cholestatic liver injury, experimental disruption of the intestinal barrier (e.g. DSS colitis, MCD diet, other mucosal insults) increases intestinal permeability, portal endotoxin levels and hepatic inflammation and fibrosis compared with barrier‑intact controls, demonstrating that inducing KE6 exacerbates downstream KEs and the AO. Conversely, preserving or restoring barrier integrity using probiotics, prebiotics, antibiotics, FXR/TGR5/PXR agonists or tight junction‑stabilising agents reduces intestinal leakiness, lowers portal PAMP exposure and significantly attenuates hepatic inflammation and fibrotic progression. These specifically designed interventions clearly show that blocking or reversing KE6 reduces the magnitude of downstream KEs and the AO, supporting a High essentiality rating.
- KE7 – Portal exposure to gut-derived PAMPs (e.g. LPS), increased
- Essentiality: High (direct evidence)
Diet‑induced NASH, alcohol, MCD diet and colitis models consistently demonstrate that increased portal or systemic levels of LPS and other bacterial products are associated with stronger hepatic inflammatory responses and fibrosis compared with animals with lower PAMP exposure. Direct reduction of PAMP load through broad‑spectrum antibiotics, germ‑free conditions, TLR4/MyD88 knockout or LPS neutralisation diminishes hepatic inflammatory signalling, inflammatory infiltrates and fibrotic progression, even in the presence of persistent steatosis or metabolic stress. These data provide direct evidence that modulating KE7 in either direction has predictable effects on downstream KEs and the AO, supporting High essentiality.
- KE8 – Hepatic oxidative stress, increased
- Essentiality: Moderate (amplifier rather than absolute requirement)
Numerous NASH, cholestasis and toxin models show that hepatic oxidative stress markers (ROS, MDA, 4‑HNE, 8‑OHdG) increase in step with steatosis, inflammation and fibrosis, and that higher levels of oxidative stress correlate with more severe disease. Antioxidant therapies, Nrf2 activators, mitochondrial protectants and inhibitors of lipid peroxidation reduce oxidative stress and often attenuate hepatic inflammation and fibrotic progression, indicating that lowering KE8 can mitigate downstream KEs and the AO. Nevertheless, some degree of steatohepatitis can still develop in models where oxidative stress is partially controlled, reflecting parallel contributions from PAMP‑driven inflammation and direct bile acid toxicity, so KE8 is best viewed as an important amplifier with Moderate essentiality rather than an absolutely indispensable step.
- KE9 – Hepatic inflammation, increased
- Essentiality: High (direct evidence)
Across diet‑induced NASH, cholestatic liver injury and FXR/FGF19 dysregulation models, hepatic inflammation—measured by inflammatory infiltrates, cytokine and chemokine expression and histological inflammation scores—is closely associated with progression from simple steatosis to steatohepatitis and fibrosis. Interventions that directly suppress hepatic inflammatory signalling, including FXR agonists, bile acid modulators, TLR4/MyD88 inhibitors, anti‑TNF agents and other anti‑inflammatory therapies, reduce inflammatory markers and are frequently accompanied by improvements in ballooning, steatosis and fibrosis, and even regression of established steatohepatitis in some models. These studies show that attenuating KE9 consistently reduces downstream AO severity, supporting a High essentiality rating for hepatic inflammation in this AOP.

Weight of evidence:
- KER1: Intestinal FXR, inhibition → Ileal FGF15/FGF19 secretion, decreased
- Biological plausibility: Intestinal FXR directly binds FXR response elements in the FGF15/FGF19 promoter, and bile acid–induced FXR activation in the distal ileum is a well‑established driver of FGF15/FGF19 transcription and secretion. Loss or inhibition of intestinal FXR is therefore expected to reduce FGF15/FGF19 expression as a direct transcriptional consequence.
- Empirical support: Intestine‑specific and whole‑body FXR knockout mice show markedly reduced ileal Fgf15 and circulating FGF15/FGF19 under basal and bile acid–stimulated conditions, whereas pharmacologic FXR agonists robustly increase FGF15/FGF19 in rodents and humans. Time‑course and diurnal studies confirm that FXR activity and FGF15/FGF19 levels fluctuate in parallel. Overall, empirical support is strong and consistent.
- Quantitative understanding: Dose–response data show graded induction of ileal FGF15/FGF19 with increasing bile acid or FXR agonist exposure, but fully quantitative models linking a defined decrement in intestinal FXR activity to FGF15/FGF19 output across species and conditions are not yet established. Quantitative understanding is therefore considered Moderate.
- KER2: Ileal FGF15/FGF19 secretion, decreased → Hepatic CYP7A1 expression/activity, increased
- Biological plausibility: FGF15/FGF19 is the key endocrine mediator of negative feedback from intestine to liver, acting via FGFR4/β‑Klotho and downstream signalling (e.g. ERK/JNK/Src) to repress CYP7A1 transcription. Thus, reduced FGF15/FGF19 signalling is expected to derepress CYP7A1 and increase bile acid synthesis.
- Empirical support: Fgf15‑deficient or FGFR4/β‑Klotho‑deficient mice show increased hepatic Cyp7a1 expression, elevated C4 and higher bile acid synthesis, whereas exogenous FGF19 or FXR agonists that restore FGF19 signalling reduce CYP7A1 and bile acid synthesis in rodents and humans. Human studies show an inverse quantitative correlation between serum FGF19 and C4 (a CYP7A1 activity surrogate). Empirical support is strong and consistent across models.
- Quantitative understanding: Good quantitative relationships between FGF19 and C4 have been demonstrated in humans, and dose–response data for FGF19 analogues on CYP7A1/C4 exist in clinical and preclinical studies. However, integrated models spanning intestinal FXR perturbation → FGF15/FGF19 → hepatic CYP7A1 across species and contexts are incomplete; quantitative understanding is graded as Moderate.
- KER3: Hepatic CYP7A1 expression/activity, increased → Intrahepatic bile acid burden, increased
- Biological plausibility: CYP7A1 catalyses the rate‑limiting step in the classic pathway of bile acid synthesis from cholesterol, so increased CYP7A1 activity is expected to increase de novo bile acid production and, unless fully compensated by excretion, increase hepatic bile acid burden and pool size.
- Empirical support: Cyp7a1 transgenic overexpression in mice increases bile acid synthesis, expands the bile acid pool and alters hepatic and biliary bile acid levels, whereas Cyp7a1 knockout reduces pool size and synthesis. In FXR/FGF19‑manipulated models, higher CYP7A1 expression is consistently associated with higher intrahepatic bile acid content and vice versa. Empirical support is strong.
- Quantitative understanding: Transgenic and knockout studies provide semi‑quantitative relationships (e.g. approximately two‑fold increase in CYP7A1 activity leading to approximately 2–2.5‑fold expansion of the bile acid pool), but precise dose–response curves and human‑relevant quantitative functions are limited. Quantitative understanding is considered Moderate.
- KER4: Intrahepatic bile acid burden, increased → Hepatic BSEP (ABCB11) expression/function, decreased
- Biological plausibility: Under physiological conditions, bile acids activate FXR to induce BSEP; however, sustained bile acid overload combined with cholestatic and inflammatory stress can downregulate BSEP transcription and impair its localisation and function via ER stress, inflammatory cytokines (e.g. IL‑1β, TNF‑α) and altered FXR signalling. Thus, pathological increases in intrahepatic bile acid burden are plausibly linked to reduced effective BSEP function.
- Empirical support: Cholestatic models and drug‑induced liver injury show that intrahepatic bile acid accumulation is accompanied by decreased BSEP mRNA/protein, mislocalisation of BSEP at the canalicular membrane and worsened bile acid retention. Interventions that reduce bile acid burden or inflammation partially restore BSEP expression and function. However, many studies manipulate bile acids, inflammation and FXR together, making it difficult to isolate bile acid burden as the sole driver of BSEP changes. Empirical support is therefore Moderate and context‑dependent.
- Quantitative understanding: There are no well‑defined quantitative response–response functions linking a specific rise in intrahepatic bile acid levels to a defined decrement in BSEP expression/function across conditions. Quantitative understanding is Low–Moderate and best considered Low for AOP purposes.
- KER5: Intrahepatic bile acid burden / BSEP dysfunction → Bile acid composition in bile and intestine, altered
- Biological plausibility: Increased bile acid synthesis (via CYP7A1) and impaired canalicular export (via reduced BSEP) together modify the flux and routing of bile acids through the biliary tree and intestine, affecting the relative abundance of primary vs secondary, conjugated vs unconjugated and hydrophilic vs hydrophobic bile acids. These changes are further shaped by altered intestinal re‑uptake and microbial metabolism. It is therefore plausible that bile acid overproduction plus export dysfunction leads to altered bile acid composition in bile and the gut lumen.
- Empirical support: Cyp7a1 transgenic and cholestatic models exhibit both increased bile acid pool size and clear shifts in bile acid species (e.g. CA/CDCA ratio, secondary bile acid fractions), while BSEP deficiency/inhibition and FXR disruption also modify biliary and intestinal bile acid profiles. Studies combining modern bile acid profiling with genetic or pharmacologic manipulations document consistent compositional changes, although amount and composition are often co‑modulated. Empirical support is Moderate‑to‑strong but usually not specific to a single upstream KE.
- Quantitative understanding: High‑resolution analytical methods allow quantitative measurement of individual bile acids, but formal quantitative models predicting compositional shifts from a defined increase in CYP7A1 activity or bile acid burden are lacking. Quantitative understanding of this KER is Low–Moderate and best treated as Low in regulatory contexts.
- KER6: Bile acid composition in bile and intestine, altered → Intestinal barrier integrity, decreased
- Biological plausibility: Bile acids act both as detergents and signalling molecules. Enrichment of hydrophobic, deconjugated or secondary bile acids increases epithelial toxicity, tight junction disruption and mucosal inflammation, whereas more hydrophilic/conjugated bile acids can be barrier‑protective via FXR/TGR5 signalling. A shift towards more toxic bile acid profiles is therefore mechanistically expected to impair intestinal barrier integrity.
- Empirical support: In vivo, diets and interventions that increase colonic exposure to hydrophobic or secondary bile acids are associated with increased permeability and reduced tight junction proteins, while maintaining a more conjugated or less hydrophobic pool (e.g. by microbial BSH inhibition or specific bile acid supplementation) preserves or improves barrier function and reduces liver injury. In vitro, exposure of intestinal epithelial cells or organoids to higher concentrations of deoxycholic or lithocholic acid disrupts tight junctions and increases paracellular permeability, whereas more hydrophilic bile acids are less damaging and sometimes protective. Empirical support is Moderate‑to‑strong but often involves concomitant microbiota and receptor effects.
- Quantitative understanding: Some studies report concentration‑dependent barrier disruption for specific bile acids, but comprehensive quantitative functions linking complex in vivo composition changes to barrier integrity are not available. Quantitative understanding is Low–Moderate and for this AOP best classified as Low.
- KER7: Intestinal barrier integrity, decreased → Portal exposure to gut‑derived PAMPs, increased
- Biological plausibility: The intestinal barrier—epithelial cells, tight junctions and mucus—physically restricts luminal microbes and their products from entering the portal circulation. Barrier disruption increases paracellular and transcellular translocation of bacteria and PAMPs (e.g. LPS, peptidoglycan, flagellin), making an increase in portal PAMP exposure a direct and plausible consequence.
- Empirical support: In multiple models (DSS colitis, MCD diet, high‑fat diet, alcohol), increased intestinal permeability (measured by FITC‑dextran flux, zonulin elevation and tight junction loss) coincides with higher portal or systemic LPS and bacterial DNA levels. Barrier‑protective interventions reduce both permeability and portal endotoxin levels, while deliberate barrier injury increases PAMP translocation. Empirical support is strong and consistent.
- Quantitative understanding: Several studies show correlations between quantitative measures of permeability and portal endotoxin, but system‑level quantitative models are limited and often confounded by changes in microbiota, motility and bile flow. Quantitative understanding is Low–Moderate and best considered Low.
- KER8: Portal exposure to gut‑derived PAMPs, increased → Hepatic oxidative stress, increased
- Biological plausibility: Portal PAMPs (e.g. LPS, peptidoglycan, bacterial DNA) engage TLR4 and other pattern‑recognition receptors on Kupffer cells and hepatic endothelial cells, triggering NADPH oxidase (NOX2) activation, mitochondrial electron transport chain disruption and NF‑κB–mediated pro‑oxidant gene expression, all of which are well‑established mechanisms of ROS generation in the liver. Increased portal PAMP load is therefore mechanistically expected to elevate intrahepatic ROS, lipid peroxidation and oxidative DNA damage independently of, and in addition to, the contribution of bile acid overload and steatosis.
- Empirical support: Rodent models of endotoxaemia and gut‑derived PAMP exposure show elevated hepatic ROS, MDA, 4‑HNE and 8‑OHdG levels alongside Kupffer cell activation and inflammatory responses. TLR4/MyD88 knockout or LPS neutralisation reduces both oxidative stress markers and downstream hepatic inflammation, whereas direct LPS administration to steatotic animals increases hepatic ROS in a dose‑dependent manner. Targeted interventions using NADPH oxidase inhibitors (e.g. apocynin, DPI) or NOX2 KO models further show that blocking PAMP‑induced ROS generation can partially uncouple oxidative stress from downstream inflammation, providing mechanistically direct evidence for this KER. Overall, empirical support is Moderate.
- Quantitative understanding: Some dose–time‑course studies document graded increases in hepatic oxidative stress markers in response to defined LPS doses in rodents, but fully parameterised quantitative models linking portal PAMP concentration to specific ROS output across species and metabolic states are not yet available. Confounding by simultaneous inflammatory and metabolic changes further limits quantitative interpretation. Quantitative understanding is therefore Low.
- KER9: Hepatic oxidative stress, increased → Hepatic inflammation, increased
- Biological plausibility: ROS and lipid peroxidation products generate damage‑associated molecular patterns (DAMPs) that activate Kupffer cells and hepatic stellate cells via pattern‑recognition and stress‑response pathways, amplifying inflammatory cytokine production and recruiting immune cells. Oxidative stress is therefore a plausible proximal driver and amplifier of hepatic inflammation, acting in concert with PAMP‑driven and bile acid–driven immune activation.
- Empirical support: In many NASH and toxin models, increased oxidative stress co‑localises with areas of inflammatory infiltration, and higher ROS/oxidative damage is associated with stronger inflammatory responses. Antioxidant and Nrf2‑activating interventions that reduce oxidative stress often decrease inflammatory cytokine expression and inflammatory cell infiltration, though not always to baseline, indicating a contributory but not exclusive role. Empirical support is Moderate.
- Quantitative understanding: There is limited quantitative information on exact thresholds of oxidative stress required to trigger specific levels of hepatic inflammation, and multiple parallel pathways (e.g. PAMP‑driven signalling, direct bile acid toxicity) complicate modelling. Quantitative understanding is therefore Low.
- KER10: Hepatic inflammation, increased → Intestinal barrier integrity, decreased (gut–liver feedback)
- Biological plausibility: Hepatic inflammation releases pro‑inflammatory cytokines and altered bile acid mixtures into the systemic circulation and bile, which can impair epithelial turnover, disrupt tight junctions and disturb mucus and antimicrobial defences in the intestine. These effects, together with inflammation‑induced changes in bile acid composition and microbiota, provide a coherent mechanistic basis for liver inflammation to further weaken intestinal barrier integrity and reinforce gut–liver axis dysregulation.
- Empirical support: Patients with advanced chronic liver disease or severe steatohepatitis frequently show increased intestinal permeability that correlates with global liver dysfunction and systemic inflammation, and not solely with primary gut disease. In animal models, interventions that mainly reduce hepatic inflammation or cholestasis (e.g. FXR agonists, anti‑inflammatory or bile acid–modulating drugs) often improve barrier markers and microbiota composition, suggesting a liver‑to‑gut feedback effect, although most studies do not isolate hepatic inflammation as the only variable. Overall, empirical support is Moderate.
- Quantitative understanding: Available human and animal data consistently show that intestinal permeability tends to be higher in more advanced or inflamed liver disease, but quantitative response–response relationships between defined changes in hepatic inflammation and specific barrier endpoints are scarce and heterogeneous. This KER currently has Low quantitative understanding: the direction and plausibility are clear, but no robust predictive function can yet be defined.
- KER11: Hepatic inflammation, increased → Steatohepatitis (AO)
- Biological plausibility: Steatohepatitis is defined histologically by the co‑occurrence of hepatic steatosis, hepatocellular ballooning and lobular inflammation, with or without fibrosis; hepatic inflammation is therefore not merely associated with but definitionally required for the diagnosis of steatohepatitis. Sustained hepatic inflammatory signalling drives hepatocellular injury and ballooning via cytotoxic cytokines (e.g. TNF‑α, IL‑1β), activates hepatic stellate cells and promotes fibrogenesis, and perpetuates lipid accumulation by impairing fatty acid oxidation and lipid export, thereby completing the histological picture of steatohepatitis. Anti‑inflammatory interventions in NASH models consistently reduce NAS inflammation and ballooning sub‑scores together, confirming that inflammation is a direct upstream driver of the AO.
- Empirical support: In rodent NASH models (high‑fat diet, MCD diet, STAM, CDAHFD), the severity of hepatic inflammation as measured by inflammatory cell infiltration, cytokine levels and NAS inflammation scores closely tracks the development and severity of steatohepatitis and fibrosis. Genetic or pharmacologic suppression of hepatic inflammatory signalling—including FXR agonists, TLR4/MyD88 inhibition, anti‑TNF agents, NLRP3 inflammasome inhibitors and PPAR agonists—consistently reduces hepatic inflammation scores and simultaneously improves ballooning, steatosis and fibrosis, with some studies demonstrating histologic resolution of steatohepatitis. In clinical trials for NASH (e.g. obeticholic acid, selonsertib, lanifibranor), reduction in hepatic inflammation is a key primary or secondary endpoint and correlates with overall histologic improvement, further supporting the essentiality of hepatic inflammation for the AO in humans. Empirical support is strong.
- Quantitative understanding: Clinical and preclinical studies provide semi‑quantitative data showing that higher baseline inflammation scores (NAS inflammation sub‑score, lobular inflammation grade) are associated with greater likelihood and severity of steatohepatitis, and that reductions in inflammation score of ≥1 point correlate with overall histologic improvement. However, fully parameterised response–response functions that precisely translate a defined magnitude of hepatic inflammation into a predicted NAS or steatohepatitis severity score are not yet established, partly because of the composite and multi‑factorial nature of the AO definition. Quantitative understanding is therefore Moderate, being better supported than most intermediate KERs but not yet at the level required for formal qAOP modelling.

Known modulating factors:
Modulating Factor (MF) | Influence or Outcome | KER(s) involved
Diet composition (high fat/fructose, low fibre, choline deficiency) | Increases intestinal BA exposure and BA pool size, promotes hepatic steatosis and low‑grade inflammation; amplifies FGF15/19 suppression, CYP7A1 induction and severity of downstream inflammatory and barrier events, accelerating progression to the AO. | KER1, KER2, KER3, KER5, KER6, KER8, KER9, KER11
Gut microbiota composition and function (dysbiosis) | Alters BA deconjugation/conversion (secondary BA formation), reduces SCFA production, impairs FXR/TGR5 signalling and mucus integrity; increases BA‑driven epithelial toxicity and PAMP leakage, enhancing hepatic inflammation via the gut–liver feedback loop. | KER5, KER6, KER7, KER8, KER10
FXR–FGF15/19 axis genetic variation (NR1H4, FGF19, FGFR4, β‑Klotho) | Alters the sensitivity and gain of the FXR–FGF15/19–CYP7A1 feedback loop; determines how strongly a given level of intestinal FXR inhibition translates to FGF15/19 reduction, CYP7A1 derepression and intrahepatic BA burden. | KER1, KER2, KER3
Systemic inflammation / circulating cytokines (TNF‑α, IL‑1β, IL‑6) | Represses BSEP expression and disrupts FXR signalling; impairs intestinal tight junctions and primes hepatic immune cells, amplifying both cholestatic and inflammatory progression along the AOP, including the liver‑to‑gut feedback. | KER4, KER5, KER10, KER11
Concomitant liver insults (alcohol, hepatotoxic drugs, viral hepatitis) | Additively or synergistically increases intrahepatic BA retention, oxidative stress and hepatic inflammation; may lower the threshold at which upstream KEs lead to steatohepatitis. | KER3, KER4, KER9, KER11

Quantitative considerations:
Based on the evidence assembled across all KERs in this AOP, the overall quantitative understanding is semi‑quantitative and heterogeneous.
The proximal steps of the pathway are most consistently characterised in quantitative terms. Dose–response relationships between bile acid or FXR agonist/antagonist exposure and ileal FGF15/FGF19 expression and secretion have been demonstrated in vitro, in rodent ileal tissue and in human intervention studies (KER1). A robust inverse relationship between circulating FGF19 and serum C4 (a surrogate for hepatic CYP7A1 activity) has been documented in multiple human cohorts and pharmacologic studies, providing a reasonably well‑defined quantitative link spanning KER1 and KER2. Semi‑quantitative relationships between CYP7A1 activity and bile acid pool size (approximately two‑fold change in CYP7A1 yielding approximately two‑ to 2.5‑fold change in pool) are available from transgenic and knockout rodent models, supporting a moderate level of quantitative understanding for KER3.
For the intermediate KERs involving BSEP and bile acid composition (KER4, KER5), quantitative data are more limited. While mass spectrometry–based bile acid profiling allows precise compositional measurement, formal quantitative models linking defined changes in CYP7A1 activity or BA burden to specific shifts in species composition are not yet established. For KER6, concentration–response data for specific bile acids and intestinal barrier endpoints exist in vitro, but comprehensive in vivo quantitative functions are lacking. For KER7, correlations between permeability indices and portal endotoxin levels have been reported, but predictive quantitative models are not available.
For the more distal KERs (KER8 through KER11 and the feedback KER10), evidence is predominantly correlative or categorical. The magnitudes of oxidative stress and hepatic inflammation scale with the degree of BA overload and PAMP exposure, and intervention studies provide directional evidence, but precise dose–response and time–course functions applicable across species and metabolic contexts are sparse. The gut–liver feedback KER (KER10) has the weakest quantitative support, with only cross‑sectional clinical associations and no parameterised response–response function currently available.
Modulating factors such as diet, metabolic status, gut microbiota composition, sex and age introduce additional variability that complicates quantitative extrapolation, particularly to humans. Species differences in bile acid pool composition and FXR ligand potency further limit direct translation of rodent dose–response data.
Overall, while the direction and relative sensitivity of most KERs are supported by multiple datasets, fully parameterised response–response functions suitable for formal quantitative AOP (qAOP) modelling exist only for selected proximal parts of the pathway (KER1–KER3). The AOP is therefore currently best applied in a qualitative or semi‑quantitative manner to support mechanistic interpretation, hazard prioritisation and testing strategy design, rather than for precise numerical prediction of steatohepatitis incidence or severity.

References:
- Albillos, A., de Gottardi, A., & Rescigno, M. (2020). The gut-liver axis in liver disease: Pathophysiological basis for therapy. J Hepatol, 72(3), 558–577. https://doi.org/10.1016/j.jhep.2019.10.003
- Behr, A. C., Kwiatkowski, A., Stahlman, M., Schmidt, F. F., Luckert, C., Braeuning, A., & Buhrke, T. (2020). Impairment of bile acid metabolism by perfluorooctanoic acid (PFOA) and perfluorooctanesulfonic acid (PFOS) in human HepaRG hepatoma cells. Arch Toxicol, 94(5), 1673–1686. https://doi.org/10.1007/s00204-020-02732-3
- Forman, B. M., Goode, E., Chen, J., Oro, A. E., Bradley, D. J., Perlmann, T., Noonan, D. J., Burka, L. T., McMorris, T., Lamph, W. W., Evans, R. M., & Weinberger, C. (1995). Identification of a nuclear receptor that is activated by farnesol metabolites. Cell, 81(5), 687–693. https://doi.org/10.1016/0092-8674(95)90530-8
- Fuchs, C. D., & Trauner, M. (2022). Role of bile acids and their receptors in gastrointestinal and hepatic pathophysiology. Nat Rev Gastroenterol Hepatol, 19(7), 432–450. https://doi.org/10.1038/s41575-021-00566-7
- Ghosh, S. S., Wang, J., Yannie, P. J., & Ghosh, S. (2020). Intestinal Barrier Dysfunction, LPS Translocation, and Disease Development. J Endocr Soc, 4(2), bvz039. https://doi.org/10.1210/jendso/bvz039
- Hardy, T., Oakley, F., Anstee, Q. M., & Day, C. P. (2016). Nonalcoholic Fatty Liver Disease: Pathogenesis and Disease Spectrum. Annu Rev Pathol, 11, 451–496. https://doi.org/10.1146/annurev-pathol-012615-044224
- Huang, D. Q., El-Serag, H. B., & Loomba, R. (2021). Global epidemiology of NAFLD-related HCC: trends, predictions, risk factors and prevention. Nat Rev Gastroenterol Hepatol, 18(4), 223–238. https://doi.org/10.1038/s41575-020-00381-6
- Inagaki, T., Choi, M., Moschetta, A., Peng, L., Cummins, C. L., McDonald, J. G., Luo, G., Jones, S. A., Goodwin, B., Richardson, J. A., Gerard, R. D., Repa, J. J., Mangelsdorf, D. J., & Kliewer, S. A. (2005). Fibroblast growth factor 15 functions as an enterohepatic signal to regulate bile acid homeostasis. Cell Metab, 2(4), 217–225. https://doi.org/10.1016/j.cmet.2005.09.001
- Jiang, C., Xie, C., Li, F., Zhang, L., Nichols, R. G., Krausz, K. W., Cai, J., Qi, Y., Fang, Z. Z., Takahashi, S., Tanaka, N., Desai, D., Amin, S. G., Albert, I., Patterson, A. D., & Gonzalez, F. J. (2015). Intestinal farnesoid X receptor signaling promotes nonalcoholic fatty liver disease. J Clin Invest, 125(1), 386–402. https://doi.org/10.1172/JCI76738
- Massafra, V., Pellicciari, R., Gioiello, A., & van Mil, S. W. C. (2018). Progress and challenges of selective Farnesoid X Receptor modulation. Pharmacol Ther, 191, 162–177. https://doi.org/10.1016/j.pharmthera.2018.06.009
- Ren, T., Pang, L., Dai, W., Wu, S., & Kong, J. (2021). Regulatory mechanisms of the bile salt export pump (BSEP/ABCB11) and its role in related diseases. Clin Res Hepatol Gastroenterol, 45(6), 101641. https://doi.org/10.1016/j.clinre.2021.101641
- Rinella, M. E., Lazarus, J. V., Ratziu, V., Francque, S. M., Sanyal, A. J., Kanwal, F., Romero, D., Abdelmalek, M. F., Anstee, Q. M., Arab, J. P., Arrese, M., Bataller, R., Beuers, U., Boursier, J., Bugianesi, E., Byrne, C. D., Castro Narro, G. E., Chowdhury, A., Cortez-Pinto, H.,…group, N. N. c. (2023). A multisociety Delphi consensus statement on new fatty liver disease nomenclature. J Hepatol, 79(6), 1542–1556. https://doi.org/10.1016/j.jhep.2023.06.003
- Schmitt, J., Kong, B., Stieger, B., Tschopp, O., Schultze, S. M., Rau, M., Weber, A., Mullhaupt, B., Guo, G. L., & Geier, A. (2015). Protective effects of farnesoid X receptor (FXR) on hepatic lipid accumulation are mediated by hepatic FXR and independent of intestinal FGF15 signal. Liver Int, 35(4), 1133–1144. https://doi.org/10.1111/liv.12456
- Seki, E., & Schnabl, B. (2012). Role of innate immunity and the microbiota in liver fibrosis: crosstalk between the liver and gut. J Physiol, 590(3), 447–458. https://doi.org/10.1113/jphysiol.2011.219691
- Shi, L., Jin, L., & Huang, W. (2023). Bile Acids, Intestinal Barrier Dysfunction, and Related Diseases. Cells, 12(14). https://doi.org/10.3390/cells12141888
- Simbrunner, B., Hofer, B. S., Schwabl, P., Zinober, K., Petrenko, O., Fuchs, C., Semmler, G., Marculescu, R., Mandorfer, M., Datz, C., Trauner, M., & Reiberger, T. (2024). FXR-FGF19 signaling in the gut-liver axis is dysregulated in patients with cirrhosis and correlates with impaired intestinal defence. Hepatol Int, 18(3), 929–942. https://doi.org/10.1007/s12072-023-10636-4
- Sorribas, M., Jakob, M. O., Yilmaz, B., Li, H., Stutz, D., Noser, Y., de Gottardi, A., Moghadamrad, S., Hassan, M., Albillos, A., Frances, R., Juanola, O., Spadoni, I., Rescigno, M., & Wiest, R. (2019). FXR modulates the gut-vascular barrier by regulating the entry sites for bacterial translocation in experimental cirrhosis. J Hepatol, 71(6), 1126–1140. https://doi.org/10.1016/j.jhep.2019.06.017
- Tilg, H., & Moschen, A. R. (2010). Evolution of inflammation in nonalcoholic fatty liver disease: the multiple parallel hits hypothesis. Hepatology, 52(5), 1836–1846. https://doi.org/10.1002/hep.24001
- Vijayvargiya, P., Camilleri, M., Carlson, P., Lueke, A., O'Neill, J., Burton, D., Busciglio, I., & Donato, L. (2017). Performance characteristics of serum C4 and FGF19 measurements to exclude the diagnosis of bile acid diarrhoea in IBS-diarrhoea and functional diarrhoea. Aliment Pharmacol Ther, 46(6), 581–588. https://doi.org/10.1111/apt.14214
- Wahlstrom, A., Sayin, S. I., Marschall, H. U., & Backhed, F. (2016). Intestinal Crosstalk between Bile Acids and Microbiota and Its Impact on Host Metabolism. Cell Metab, 24(1), 41–50. https://doi.org/10.1016/j.cmet.2016.05.005